One subsystem of iAPECO1_1312, a genome-scale metabolic model of Escherichia coli APEC O1: 246 reactions and 24 genes (part 2 of 2).

126. 2-acyl-glycerophospho-glycerol acyltransferase (n-C16:1)
   2-Acyl-sn-glycero-3-phosphoglycerol (n-C16:1) + ATP + Hexadecenoate (n-C16:1) -> AMP + Phosphatidylglycerol (dihexadec-9-enoyl, n-C16:1) + Diphosphate  (cytosol)
   Genes: APECO1_RS16225

127. Lysophospholipase L2 (2-acylglycerophosphotidate, n-C18:0), EC 3.1.1.5
   2-octadecanoyl-sn-glycerol 3-phosphate + H2O -> Glycerol 3-phosphate + 2 H+ + Octadecanoate (n-C18:0)  (cytosol)
   Genes: APECO1_RS21770

128. 2-acyl-glycerophospho-ethanolamine acyltransferase (n-C18:0), EC 2.3.1.40
   2-Acyl-sn-glycero-3-phosphoethanolamine (n-C18:0) + ATP + Octadecanoate (n-C18:0) -> AMP + Phosphatidylethanolamine (dioctadecanoyl, n-C18:0) + Diphosphate  (cytosol)
   Genes: APECO1_RS16225

129. 2-acyl-glycerophospho-glycerol acyltransferase (n-C18:0)
   2-Acyl-sn-glycero-3-phosphoglycerol (n-C18:0) + ATP + Octadecanoate (n-C18:0) -> AMP + Phosphatidylglycerol (dioctadecanoyl, n-C18:0) + Diphosphate  (cytosol)
   Genes: APECO1_RS16225

130. Lysophospholipase L2 (2-acylglycerophosphotidate, n-C18:1)
   2-octadec-11-enoyl-sn-glycerol 3-phosphate + H2O -> Glycerol 3-phosphate + 2 H+ + Octadecenoate (n-C18:1)  (cytosol)
   Genes: APECO1_RS21770

131. 2-acyl-glycerophospho-ethanolamine acyltransferase (n-C18:1)
   2-Acyl-sn-glycero-3-phosphoethanolamine (n-C18:1) + ATP + Octadecenoate (n-C18:1) -> AMP + Phosphatidylethanolamine (dioctadec-11-enoyl, n-C18:1) + Diphosphate  (cytosol)
   Genes: APECO1_RS16225

132. 2-acyl-glycerophospho-glycerol acyltransferase (n-C18:1)
   2-Acyl-sn-glycero-3-phosphoglycerol (n-C18:1) + ATP + Octadecenoate (n-C18:1) -> AMP + Phosphatidylglycerol (dioctadec-11-enoyl, n-C18:1) + Diphosphate  (cytosol)
   Genes: APECO1_RS16225

133. Glycerophosphodiester phosphodiesterase (Glycerophosphoinositol), EC 3.1.4.44
   Sn-Glycero-3-phospho-1-inositol + H2O -> Glycerol 3-phosphate + H+ + Myo-Inositol  (periplasm)
   Genes: APECO1_RS12485

134. Phosphatidylglycerol phosphate phosphatase (periplasm, n-C14:1)
   H2O + Phosphatidylglycerophosphate (ditetradec-7-enoyl, n-C14:1) -> Phosphatidylglycerol (ditetradec-7-enoyl, n-C14:1) + Phosphate  (periplasm)
   Genes: APECO1_RS02125 or APECO1_RS07090

135. Cardiolipin synthase (periplasmic, n-C14:1)
   2 Phosphatidylglycerol (ditetradec-7-enoyl, n-C14:1) <-> Cardiolipin (tetratetradec-7-enoyl, n-C14:1) + Glycerol  (periplasm)
   Genes: APECO1_RS03825 or APECO1_RS06610

136. Cardiolipin hydrolase (periplasm, n-C14:1)
   Cardiolipin (tetratetradec-7-enoyl, n-C14:1) + H2O -> H+ + 1,2-ditetradec-7-enoyl-sn-glycerol 3-phosphate + Phosphatidylglycerol (ditetradec-7-enoyl, n-C14:1)  (periplasm)

137. Phosphatidate phosphatase (periplasmic, n-C14:1)
   H2O + 1,2-ditetradec-7-enoyl-sn-glycerol 3-phosphate -> 1,2-Diacyl-sn-glycerol (ditetradec-7-enoyl, n-C14:1) + Phosphate  (periplasm)
   Genes: APECO1_RS07090

138. Phospholipase A2 (phosphatidate, n-C14:1) (periplasm), EC 3.1.1.4
   H2O + 1,2-ditetradec-7-enoyl-sn-glycerol 3-phosphate -> 1-tetradec-7-enoyl-sn-glycerol 3-phosphate + H+ + Tetradecenoate (n-C14:1)  (periplasm)
   Genes: APECO1_RS21750

139. Lysophospholipase L1 (2-acylglycerophosphotidate, n-C14:1) (periplasm), EC 3.1.1.5
   1-tetradec-7-enoyl-sn-glycerol 3-phosphate + H2O -> Glycerol 3-phosphate + H+ + Tetradecenoate (n-C14:1)  (periplasm)
   Genes: APECO1_RS02545

140. Phospholipase A1 (phosphatidate, n-C14:1) (periplasm), EC 3.1.1.32
   H2O + 1,2-ditetradec-7-enoyl-sn-glycerol 3-phosphate -> 2-tetradec-7-enoyl-sn-glycerol 3-phosphate + Tetradecenoate (n-C14:1)  (periplasm)
   Genes: APECO1_RS21750

141. Phospholipase A2 (phosphatidylglycerol, n-C14:1) (periplasm)
   H2O + Phosphatidylglycerol (ditetradec-7-enoyl, n-C14:1) -> 1-Acyl-sn-glycero-3-phosphoglycerol (n-C14:1) + H+ + Tetradecenoate (n-C14:1)  (periplasm)
   Genes: APECO1_RS21750

142. Lysophospholipase L1 (2-acylglycerophosphoglycerol, n-C14:1) (periplasm)
   1-Acyl-sn-glycero-3-phosphoglycerol (n-C14:1) + H2O -> Glycerophosphoglycerol + H+ + Tetradecenoate (n-C14:1)  (periplasm)
   Genes: APECO1_RS02545

143. Glycerophosphodiester phosphodiesterase (Glycerophosphoglycerol), EC 3.1.4.46
   Glycerophosphoglycerol + H2O -> Glycerol 3-phosphate + Glycerol + H+  (periplasm)
   Genes: APECO1_RS12485

144. Cardiolipin synthase (periplasmic, n-C12:0)
   2 Phosphatidylglycerol (didodecanoyl, n-C12:0) <-> Cardiolipin (tetradodecanoyl, n-C12:0) + Glycerol  (periplasm)
   Genes: APECO1_RS03825 or APECO1_RS06610

145. Cardiolipin hydrolase (periplasm, n-C12:0)
   Cardiolipin (tetradodecanoyl, n-C12:0) + H2O -> H+ + 1,2-didodecanoyl-sn-glycerol 3-phosphate + Phosphatidylglycerol (didodecanoyl, n-C12:0)  (periplasm)

146. Phosphatidate phosphatase (periplasmic, n-C12:0)
   H2O + 1,2-didodecanoyl-sn-glycerol 3-phosphate -> 1,2-Diacyl-sn-glycerol (didodecanoyl, n-C12:0) + Phosphate  (periplasm)
   Genes: APECO1_RS07090

147. Phospholipase A2 (phosphatidate, n-C12:0) (periplasm), EC 3.1.1.4
   H2O + 1,2-didodecanoyl-sn-glycerol 3-phosphate -> 1-dodecanoyl-sn-glycerol 3-phosphate + Dodecanoate (n-C12:0) + H+  (periplasm)
   Genes: APECO1_RS21750

148. Lysophospholipase L1 (2-acylglycerophosphotidate, n-C12:0) (periplasm), EC 3.1.1.5
   1-dodecanoyl-sn-glycerol 3-phosphate + H2O -> Dodecanoate (n-C12:0) + Glycerol 3-phosphate + H+  (periplasm)
   Genes: APECO1_RS02545

149. Phospholipase A1 (phosphatidate, n-C12:0) (periplasm), EC 3.1.1.32
   H2O + 1,2-didodecanoyl-sn-glycerol 3-phosphate -> 2-dodecanoyl-sn-glycerol 3-phosphate + Dodecanoate (n-C12:0)  (periplasm)
   Genes: APECO1_RS21750

150. Phospholipase A1 (phosphatidylglycerol, n-C12:0) (periplasm)
   H2O + Phosphatidylglycerol (didodecanoyl, n-C12:0) -> 2-Acyl-sn-glycero-3-phosphoglycerol (n-C12:0) + Dodecanoate (n-C12:0) + H+  (periplasm)
   Genes: APECO1_RS21750

151. Phospholipase A2 (phosphatidylglycerol, n-C12:0) (periplasm)
   H2O + Phosphatidylglycerol (didodecanoyl, n-C12:0) -> 1-Acyl-sn-glycero-3-phosphoglycerol (n-C12:0) + Dodecanoate (n-C12:0) + H+  (periplasm)
   Genes: APECO1_RS21750

152. Lysophospholipase L1 (2-acylglycerophosphoglycerol, n-C12:0) (periplasm)
   1-Acyl-sn-glycero-3-phosphoglycerol (n-C12:0) + H2O -> Dodecanoate (n-C12:0) + Glycerophosphoglycerol + H+  (periplasm)
   Genes: APECO1_RS02545

153. Cardiolipin synthase (periplasmic, n-C14:0)
   2 Phosphatidylglycerol (ditetradecanoyl, n-C14:0) <-> Cardiolipin (tetratetradecanoyl, n-C14:0) + Glycerol  (periplasm)
   Genes: APECO1_RS06610 or APECO1_RS03825

154. Cardiolipin hydrolase (periplasm, n-C14:0)
   Cardiolipin (tetratetradecanoyl, n-C14:0) + H2O -> H+ + 1,2-ditetradecanoyl-sn-glycerol 3-phosphate + Phosphatidylglycerol (ditetradecanoyl, n-C14:0)  (periplasm)

155. Phosphatidate phosphatase (periplasmic, n-C14:0)
   H2O + 1,2-ditetradecanoyl-sn-glycerol 3-phosphate -> 1,2-Diacyl-sn-glycerol (ditetradecanoyl, n-C14:0) + Phosphate  (periplasm)
   Genes: APECO1_RS07090

156. Phospholipase A2 (phosphatidate, n-C14:0) (periplasm), EC 3.1.1.4
   H2O + 1,2-ditetradecanoyl-sn-glycerol 3-phosphate -> 1-tetradecanoyl-sn-glycerol 3-phosphate + H+ + Tetradecanoate (n-C14:0)  (periplasm)
   Genes: APECO1_RS21750

157. Lysophospholipase L1 (2-acylglycerophosphotidate, n-C14:0) (periplasm), EC 3.1.1.5
   1-tetradecanoyl-sn-glycerol 3-phosphate + H2O -> Glycerol 3-phosphate + H+ + Tetradecanoate (n-C14:0)  (periplasm)
   Genes: APECO1_RS02545

158. Phospholipase A1 (phosphatidate, n-C14:0) (periplasm), EC 3.1.1.32
   H2O + 1,2-ditetradecanoyl-sn-glycerol 3-phosphate -> 2-tetradecanoyl-sn-glycerol 3-phosphate + Tetradecanoate (n-C14:0)  (periplasm)
   Genes: APECO1_RS21750

159. Phospholipase A1 (phosphatidylglycerol, n-C14:0) (periplasm)
   H2O + Phosphatidylglycerol (ditetradecanoyl, n-C14:0) -> 2-Acyl-sn-glycero-3-phosphoglycerol (n-C14:0) + H+ + Tetradecanoate (n-C14:0)  (periplasm)
   Genes: APECO1_RS21750

160. Phospholipase A2 (phosphatidylglycerol, n-C14:0) (periplasm)
   H2O + Phosphatidylglycerol (ditetradecanoyl, n-C14:0) -> 1-Acyl-sn-glycero-3-phosphoglycerol (n-C14:0) + H+ + Tetradecanoate (n-C14:0)  (periplasm)
   Genes: APECO1_RS21750

161. Lysophospholipase L1 (2-acylglycerophosphoglycerol, n-C14:0) (periplasm)
   1-Acyl-sn-glycero-3-phosphoglycerol (n-C14:0) + H2O -> Glycerophosphoglycerol + H+ + Tetradecanoate (n-C14:0)  (periplasm)
   Genes: APECO1_RS02545

162. Cardiolipin synthase (periplasmic, n-C16:0)
   2 Phosphatidylglycerol (dihexadecanoyl, n-C16:0) <-> Cardiolipin (tetrahexadecanoyl, n-C16:0) + Glycerol  (periplasm)
   Genes: APECO1_RS03825 or APECO1_RS06610

163. Cardiolipin hydrolase (periplasm, n-C16:0)
   Cardiolipin (tetrahexadecanoyl, n-C16:0) + H2O -> H+ + 1,2-dihexadecanoyl-sn-glycerol 3-phosphate + Phosphatidylglycerol (dihexadecanoyl, n-C16:0)  (periplasm)

164. Phospholipase A2 (phosphatidate, n-C16:0) (periplasm), EC 3.1.1.4
   H2O + 1,2-dihexadecanoyl-sn-glycerol 3-phosphate -> 1-hexadecanoyl-sn-glycerol 3-phosphate + H+ + Hexadecanoate (n-C16:0)  (periplasm)
   Genes: APECO1_RS21750

165. Lysophospholipase L1 (2-acylglycerophosphotidate, n-C16:0) (periplasm), EC 3.1.1.5
   1-hexadecanoyl-sn-glycerol 3-phosphate + H2O -> Glycerol 3-phosphate + H+ + Hexadecanoate (n-C16:0)  (periplasm)
   Genes: APECO1_RS02545

166. Phosphatidate phosphatase (periplasmic, n-C16:0), EC 3.1.3.4
   H2O + 1,2-dihexadecanoyl-sn-glycerol 3-phosphate -> 1,2-Diacyl-sn-glycerol (dihexadecanoyl, n-C16:0) + Phosphate  (periplasm)
   Genes: APECO1_RS07090

167. Phospholipase A1 (phosphatidate, n-C16:0) (periplasm), EC 3.1.1.32
   H2O + 1,2-dihexadecanoyl-sn-glycerol 3-phosphate -> 2-hexadecanoyl-sn-glycerol 3-phosphate + Hexadecanoate (n-C16:0)  (periplasm)
   Genes: APECO1_RS21750

168. Phospholipase A2 (phosphatidylglycerol, n-C16:0) (periplasm)
   H2O + Phosphatidylglycerol (dihexadecanoyl, n-C16:0) -> 1-Acyl-sn-glycero-3-phosphoglycerol (n-C16:0) + H+ + Hexadecanoate (n-C16:0)  (periplasm)
   Genes: APECO1_RS21750

169. Lysophospholipase L1 (2-acylglycerophosphoglycerol, n-C16:0) (periplasm)
   1-Acyl-sn-glycero-3-phosphoglycerol (n-C16:0) + H2O -> Glycerophosphoglycerol + H+ + Hexadecanoate (n-C16:0)  (periplasm)
   Genes: APECO1_RS02545

170. Phospholipase A1 (phosphatidylglycerol, n-C16:0) (periplasm)
   H2O + Phosphatidylglycerol (dihexadecanoyl, n-C16:0) -> 2-Acyl-sn-glycero-3-phosphoglycerol (n-C16:0) + H+ + Hexadecanoate (n-C16:0)  (periplasm)
   Genes: APECO1_RS21750

171. Cardiolipin synthase (periplasmic, n-C16:1)
   2 Phosphatidylglycerol (dihexadec-9-enoyl, n-C16:1) <-> Cardiolipin (tetrahexadec-9-enoyl, n-C16:1) + Glycerol  (periplasm)
   Genes: APECO1_RS06610 or APECO1_RS03825

172. Cardiolipin hydrolase (periplasm, n-C16:1)
   Cardiolipin (tetrahexadec-9-enoyl, n-C16:1) + H2O -> H+ + 1,2-dihexadec-9-enoyl-sn-glycerol 3-phosphate + Phosphatidylglycerol (dihexadec-9-enoyl, n-C16:1)  (periplasm)

173. Phospholipase A2 (phosphatidate, n-C16:1) (periplasm)
   H2O + 1,2-dihexadec-9-enoyl-sn-glycerol 3-phosphate -> 1-hexadec-9-enoyl-sn-glycerol 3-phosphate + H+ + Hexadecenoate (n-C16:1)  (periplasm)
   Genes: APECO1_RS21750

174. Lysophospholipase L1 (2-acylglycerophosphotidate, n-C16:1) (periplasm)
   1-hexadec-9-enoyl-sn-glycerol 3-phosphate + H2O -> Glycerol 3-phosphate + H+ + Hexadecenoate (n-C16:1)  (periplasm)
   Genes: APECO1_RS02545

175. Phosphatidate phosphatase (periplasmic, n-C16:1)
   H2O + 1,2-dihexadec-9-enoyl-sn-glycerol 3-phosphate -> 1,2-Diacyl-sn-glycerol (dihexadec-9-enoyl, n-C16:1) + Phosphate  (periplasm)
   Genes: APECO1_RS07090

176. Phospholipase A1 (phosphatidate, n-C16:1) (periplasm)
   H2O + 1,2-dihexadec-9-enoyl-sn-glycerol 3-phosphate -> 2-hexadec-9-enoyl-sn-glycerol 3-phosphate + Hexadecenoate (n-C16:1)  (periplasm)
   Genes: APECO1_RS21750

177. Phospholipase A2 (phosphatidylglycerol, n-C16:1) (periplasm)
   H2O + Phosphatidylglycerol (dihexadec-9-enoyl, n-C16:1) -> 1-Acyl-sn-glycero-3-phosphoglycerol (n-C16:1) + H+ + Hexadecenoate (n-C16:1)  (periplasm)
   Genes: APECO1_RS21750

178. Lysophospholipase L1 (2-acylglycerophosphoglycerol, n-C16:1) (periplasm)
   1-Acyl-sn-glycero-3-phosphoglycerol (n-C16:1) + H2O -> Glycerophosphoglycerol + H+ + Hexadecenoate (n-C16:1)  (periplasm)
   Genes: APECO1_RS02545

179. Phospholipase A1 (phosphatidylglycerol, n-C16:1) (periplasm)
   H2O + Phosphatidylglycerol (dihexadec-9-enoyl, n-C16:1) -> 2-Acyl-sn-glycero-3-phosphoglycerol (n-C16:1) + H+ + Hexadecenoate (n-C16:1)  (periplasm)
   Genes: APECO1_RS21750

180. Cardiolipin synthase (periplasmic, n-C18:0)
   2 Phosphatidylglycerol (dioctadecanoyl, n-C18:0) <-> Cardiolipin (tetraoctadecanoyl, n-C18:0) + Glycerol  (periplasm)
   Genes: APECO1_RS03825 or APECO1_RS06610

181. Cardiolipin hydrolase (periplasm, n-C18:0)
   Cardiolipin (tetraoctadecanoyl, n-C18:0) + H2O -> H+ + 1,2-dioctadecanoyl-sn-glycerol 3-phosphate + Phosphatidylglycerol (dioctadecanoyl, n-C18:0)  (periplasm)

182. Phosphatidate phosphatase (periplasmic, n-C18:0)
   H2O + 1,2-dioctadecanoyl-sn-glycerol 3-phosphate -> 1,2-Diacyl-sn-glycerol (dioctadecanoyl, n-C18:0) + Phosphate  (periplasm)
   Genes: APECO1_RS07090

183. Phospholipase A1 (phosphatidate, n-C18:0) (periplasm), EC 3.1.1.32
   H2O + 1,2-dioctadecanoyl-sn-glycerol 3-phosphate -> 2-octadecanoyl-sn-glycerol 3-phosphate + Octadecanoate (n-C18:0)  (periplasm)
   Genes: APECO1_RS21750

184. Phospholipase A2 (phosphatidate, n-C18:0) (periplasm), EC 3.1.1.4
   H2O + 1,2-dioctadecanoyl-sn-glycerol 3-phosphate -> 1-octadecanoyl-sn-glycerol 3-phosphate + H+ + Octadecanoate (n-C18:0)  (periplasm)
   Genes: APECO1_RS21750

185. Lysophospholipase L1 (2-acylglycerophosphotidate, n-C18:0) (periplasm), EC 3.1.1.5
   1-octadecanoyl-sn-glycerol 3-phosphate + H2O -> Glycerol 3-phosphate + H+ + Octadecanoate (n-C18:0)  (periplasm)
   Genes: APECO1_RS02545

186. Phospholipase A2 (phosphatidylglycerol, n-C18:0) (periplasm)
   H2O + Phosphatidylglycerol (dioctadecanoyl, n-C18:0) -> 1-Acyl-sn-glycero-3-phosphoglycerol (n-C18:0) + H+ + Octadecanoate (n-C18:0)  (periplasm)
   Genes: APECO1_RS21750

187. Lysophospholipase L1 (2-acylglycerophosphoglycerol, n-C18:0) (periplasm)
   1-Acyl-sn-glycero-3-phosphoglycerol (n-C18:0) + H2O -> Glycerophosphoglycerol + H+ + Octadecanoate (n-C18:0)  (periplasm)
   Genes: APECO1_RS02545

188. Phospholipase A1 (phosphatidylglycerol, n-C18:0) (periplasm)
   H2O + Phosphatidylglycerol (dioctadecanoyl, n-C18:0) -> 2-Acyl-sn-glycero-3-phosphoglycerol (n-C18:0) + H+ + Octadecanoate (n-C18:0)  (periplasm)
   Genes: APECO1_RS21750

189. Cardiolipin synthase (periplasmic, n-C18:1)
   2 Phosphatidylglycerol (dioctadec-11-enoyl, n-C18:1) <-> Cardiolipin (tetraoctadec-11-enoyl, n-C18:1) + Glycerol  (periplasm)
   Genes: APECO1_RS03825 or APECO1_RS06610

190. Cardiolipin hydrolase (periplasm, n-C18:1)
   Cardiolipin (tetraoctadec-11-enoyl, n-C18:1) + H2O -> H+ + 1,2-dioctadec-11-enoyl-sn-glycerol 3-phosphate + Phosphatidylglycerol (dioctadec-11-enoyl, n-C18:1)  (periplasm)

191. Phosphatidate phosphatase (periplasmic, n-C18:1)
   H2O + 1,2-dioctadec-11-enoyl-sn-glycerol 3-phosphate -> 1,2-Diacyl-sn-glycerol (dioctadec-11-enoyl, n-C18:1) + Phosphate  (periplasm)
   Genes: APECO1_RS07090

192. Phospholipase A1 (phosphatidate, n-C18:1) (periplasm)
   H2O + 1,2-dioctadec-11-enoyl-sn-glycerol 3-phosphate -> 2-octadec-11-enoyl-sn-glycerol 3-phosphate + Octadecenoate (n-C18:1)  (periplasm)
   Genes: APECO1_RS21750

193. Phospholipase A2 (phosphatidate, n-C18:1) (periplasm)
   H2O + 1,2-dioctadec-11-enoyl-sn-glycerol 3-phosphate -> 1-octadec-11-enoyl-sn-glycerol 3-phosphate + H+ + Octadecenoate (n-C18:1)  (periplasm)
   Genes: APECO1_RS21750

194. Lysophospholipase L1 (2-acylglycerophosphotidate, n-C18:1) (periplasm)
   1-octadec-11-enoyl-sn-glycerol 3-phosphate + H2O -> Glycerol 3-phosphate + H+ + Octadecenoate (n-C18:1)  (periplasm)
   Genes: APECO1_RS02545

195. Phospholipase A2 (phosphatidylglycerol, n-C18:1) (periplasm)
   H2O + Phosphatidylglycerol (dioctadec-11-enoyl, n-C18:1) -> 1-Acyl-sn-glycero-3-phosphoglycerol (n-C18:1) + H+ + Octadecenoate (n-C18:1)  (periplasm)
   Genes: APECO1_RS21750

196. Lysophospholipase L1 (2-acylglycerophosphoglycerol, n-C18:1) (periplasm)
   1-Acyl-sn-glycero-3-phosphoglycerol (n-C18:1) + H2O -> Glycerophosphoglycerol + H+ + Octadecenoate (n-C18:1)  (periplasm)
   Genes: APECO1_RS02545

197. Phospholipase A1 (phosphatidylglycerol, n-C18:1) (periplasm)
   H2O + Phosphatidylglycerol (dioctadec-11-enoyl, n-C18:1) -> 2-Acyl-sn-glycero-3-phosphoglycerol (n-C18:1) + H+ + Octadecenoate (n-C18:1)  (periplasm)
   Genes: APECO1_RS21750

198. Phospholipase A1 (phosphatidylglycerol, n-C14:1) (periplasm)
   H2O + Phosphatidylglycerol (ditetradec-7-enoyl, n-C14:1) -> 2-Acyl-sn-glycero-3-phosphoglycerol (n-C14:1) + H+ + Tetradecenoate (n-C14:1)  (periplasm)
   Genes: APECO1_RS21750

199. Phosphatidylglycerol phosphate phosphatase (periplasm, n-C16:1), EC 3.1.3.27
   H2O + Phosphatidylglycerophosphate (dihexadec-9-enoyl, n-C16:1) -> Phosphatidylglycerol (dihexadec-9-enoyl, n-C16:1) + Phosphate  (periplasm)
   Genes: APECO1_RS02125 or APECO1_RS07090

200. Phosphatidylglycerol phosphate phosphatase (periplasm, n-C16:0), EC 3.1.3.27
   H2O + Phosphatidylglycerophosphate (dihexadecanoyl, n-C16:0) -> Phosphatidylglycerol (dihexadecanoyl, n-C16:0) + Phosphate  (periplasm)
   Genes: APECO1_RS02125 or APECO1_RS07090

201. Phosphatidylglycerol phosphate phosphatase (periplasm, n-C14:0), EC 3.1.3.27
   H2O + Phosphatidylglycerophosphate (didodecanoyl, n-C12:0) -> Phosphatidylglycerol (didodecanoyl, n-C12:0) + Phosphate  (periplasm)
   Genes: APECO1_RS02125 or APECO1_RS07090

202. Phosphatidylglycerol phosphate phosphatase (periplasm, n-C14:0)
   H2O + Phosphatidylglycerophosphate (ditetradecanoyl, n-C14:0) -> Phosphatidylglycerol (ditetradecanoyl, n-C14:0) + Phosphate  (periplasm)
   Genes: APECO1_RS02125 or APECO1_RS07090

203. Phospholipase A1 (phosphatidylethanolamine, n-C12:0) (periplasm)
   H2O + Phosphatidylethanolamine (didodecanoyl, n-C12:0) -> 2-Acyl-sn-glycero-3-phosphoethanolamine (n-C12:0) + Dodecanoate (n-C12:0) + H+  (periplasm)
   Genes: APECO1_RS21750

204. Phospholipase A1 (phosphatidylethanolamine, n-C14:0) (periplasm)
   H2O + Phosphatidylethanolamine (ditetradecanoyl, n-C14:0) -> 2-Acyl-sn-glycero-3-phosphoethanolamine (n-C14:0) + H+ + Tetradecanoate (n-C14:0)  (periplasm)
   Genes: APECO1_RS21750

205. Phospholipase A1 (phosphatidylethanolamine, n-C14:1) (periplasm)
   H2O + Phosphatidylethanolamine (ditetradec-7-enoyl, n-C14:1) -> 2-Acyl-sn-glycero-3-phosphoethanolamine (n-C14:1) + H+ + Tetradecenoate (n-C14:1)  (periplasm)
   Genes: APECO1_RS21750

206. Phospholipase A1 (phosphatidylethanolamine, n-C16:0) (periplasm), EC 3.1.1.32
   H2O + Phosphatidylethanolamine (dihexadecanoyl, n-C16:0) -> 2-Acyl-sn-glycero-3-phosphoethanolamine (n-C16:0) + H+ + Hexadecanoate (n-C16:0)  (periplasm)
   Genes: APECO1_RS21750

207. Phospholipase A2 (phosphatidylethanolamine, n-C12:0) (periplasm)
   H2O + Phosphatidylethanolamine (didodecanoyl, n-C12:0) -> 1-Acyl-sn-glycero-3-phosphoethanolamine (n-C12:0) + Dodecanoate (n-C12:0) + H+  (periplasm)
   Genes: APECO1_RS21750

208. Lysophospholipase L1 (2-acylglycerophosphoethanolamine, n-C12:0) (periplasm)
   1-Acyl-sn-glycero-3-phosphoethanolamine (n-C12:0) + H2O -> Dodecanoate (n-C12:0) + Sn-Glycero-3-phosphoethanolamine + H+  (periplasm)
   Genes: APECO1_RS02545

209. Glycerophosphodiester phosphodiesterase (Glycerophosphoethanolamine), EC 3.1.4.46, 3.1.4.2
   Sn-Glycero-3-phosphoethanolamine + H2O -> Ethanolamine + Glycerol 3-phosphate + H+  (periplasm)
   Genes: APECO1_RS12485

210. Phospholipase A2 (phosphatidylethanolamine, n-C14:0) (periplasm)
   H2O + Phosphatidylethanolamine (ditetradecanoyl, n-C14:0) -> 1-Acyl-sn-glycero-3-phosphoethanolamine (n-C14:0) + H+ + Tetradecanoate (n-C14:0)  (periplasm)
   Genes: APECO1_RS21750

211. Lysophospholipase L1 (2-acylglycerophosphoethanolamine, n-C14:0) (periplasm)
   1-Acyl-sn-glycero-3-phosphoethanolamine (n-C14:0) + H2O -> Sn-Glycero-3-phosphoethanolamine + H+ + Tetradecanoate (n-C14:0)  (periplasm)
   Genes: APECO1_RS02545

212. Phospholipase A2 (phosphatidylethanolamine, n-C14:1) (periplasm)
   H2O + Phosphatidylethanolamine (ditetradec-7-enoyl, n-C14:1) -> 1-Acyl-sn-glycero-3-phosphoethanolamine (n-C14:1) + H+ + Tetradecenoate (n-C14:1)  (periplasm)
   Genes: APECO1_RS21750

213. Lysophospholipase L1 (2-acylglycerophosphoethanolamine, n-C14:1) (periplasm)
   1-Acyl-sn-glycero-3-phosphoethanolamine (n-C14:1) + H2O -> Sn-Glycero-3-phosphoethanolamine + H+ + Tetradecenoate (n-C14:1)  (periplasm)
   Genes: APECO1_RS02545

214. Acyl-(acyl carrier protein):phosphate acyltransferase (C16:1)
   H+ + Cis-hexadec-9-enoyl-[acyl-carrier protein] (n-C16:1) + Phosphate -> Acyl carrier protein + Hexadecanoyl-phosphate (n-C16:1)  (cytosol)
   Genes: acpP and APECO1_RS05500

215. Acylphosphatase (C16:1)
   H2O + Hexadecanoyl-phosphate (n-C16:1) -> 2 H+ + Hexadecenoate (n-C16:1) + Phosphate  (cytosol)
   Genes: APECO1_73

216. Acyl-(acyl carrier protein):phosphate acyltransferase (C18:0)
   H+ + Octadecanoyl-ACP (n-C18:0ACP) + Phosphate -> Acyl carrier protein + Octadecanoyl-phosphate (n-C18:0)  (cytosol)
   Genes: acpP and APECO1_RS05500

217. Acylphosphatase (C18:0)
   H2O + Octadecanoyl-phosphate (n-C18:0) -> 2 H+ + Octadecanoate (n-C18:0) + Phosphate  (cytosol)
   Genes: APECO1_73

218. Acyl-(acyl carrier protein):phosphate acyltransferase (C18:1)
   H+ + Cis-octadec-11-enoyl-[acyl-carrier protein] (n-C18:1) + Phosphate -> Acyl carrier protein + Octadecanoyl-phosphate (n-C18:1)  (cytosol)
   Genes: acpP and APECO1_RS05500

219. Acylphosphatase (C18:1)
   H2O + Octadecanoyl-phosphate (n-C18:1) -> 2 H+ + Octadecenoate (n-C18:1) + Phosphate  (cytosol)
   Genes: APECO1_73

220. Lysophospholipase L2 (2-acylglycerophosphoglycerol, n-C16:1)
   2-Acyl-sn-glycero-3-phosphoglycerol (n-C16:1) + H2O -> Glycerophosphoglycerol + H+ + Hexadecenoate (n-C16:1)  (cytosol)
   Genes: APECO1_RS21770

221. Lysophospholipase L2 (2-acylglycerophosphoethanolamine, n-C12:0)
   2-Acyl-sn-glycero-3-phosphoethanolamine (n-C12:0) + H2O -> Dodecanoate (n-C12:0) + Sn-Glycero-3-phosphoethanolamine + H+  (cytosol)
   Genes: APECO1_RS21770

222. Lysophospholipase L2 (2-acylglycerophosphoethanolamine, n-C14:0)
   2-Acyl-sn-glycero-3-phosphoethanolamine (n-C14:0) + H2O -> Sn-Glycero-3-phosphoethanolamine + H+ + Tetradecanoate (n-C14:0)  (cytosol)
   Genes: APECO1_RS21770

223. Lysophospholipase L2 (2-acylglycerophosphoethanolamine, n-C14:1)
   2-Acyl-sn-glycero-3-phosphoethanolamine (n-C14:1) + H2O -> Sn-Glycero-3-phosphoethanolamine + H+ + Tetradecenoate (n-C14:1)  (cytosol)
   Genes: APECO1_RS21770

224. Lysophospholipase L2 (2-acylglycerophosphoethanolamine, n-C16:0), EC 3.1.1.5
   2-Acyl-sn-glycero-3-phosphoethanolamine (n-C16:0) + H2O -> Sn-Glycero-3-phosphoethanolamine + H+ + Hexadecanoate (n-C16:0)  (cytosol)
   Genes: APECO1_RS21770

225. Lysophospholipase L2 (2-acylglycerophosphoethanolamine, n-C16:1)
   2-Acyl-sn-glycero-3-phosphoethanolamine (n-C16:1) + H2O -> Sn-Glycero-3-phosphoethanolamine + H+ + Hexadecenoate (n-C16:1)  (cytosol)
   Genes: APECO1_RS21770

226. Lysophospholipase L2 (2-acylglycerophosphoethanolamine, n-C18:0), EC 3.1.1.5
   2-Acyl-sn-glycero-3-phosphoethanolamine (n-C18:0) + H2O -> Sn-Glycero-3-phosphoethanolamine + H+ + Octadecanoate (n-C18:0)  (cytosol)
   Genes: APECO1_RS21770

227. Lysophospholipase L2 (2-acylglycerophosphoethanolamine, n-C18:1)
   2-Acyl-sn-glycero-3-phosphoethanolamine (n-C18:1) + H2O -> Sn-Glycero-3-phosphoethanolamine + H+ + Octadecenoate (n-C18:1)  (cytosol)
   Genes: APECO1_RS21770

228. Lysophospholipase L2 (2-acylglycerophosphoglycerol, n-C12:0)
   2-Acyl-sn-glycero-3-phosphoglycerol (n-C12:0) + H2O -> Dodecanoate (n-C12:0) + Glycerophosphoglycerol + H+  (cytosol)
   Genes: APECO1_RS21770

229. Lysophospholipase L2 (2-acylglycerophosphoglycerol, n-C14:0)
   2-Acyl-sn-glycero-3-phosphoglycerol (n-C14:0) + H2O -> Glycerophosphoglycerol + H+ + Tetradecanoate (n-C14:0)  (cytosol)
   Genes: APECO1_RS21770

230. Lysophospholipase L2 (2-acylglycerophosphoglycerol, n-C14:1)
   2-Acyl-sn-glycero-3-phosphoglycerol (n-C14:1) + H2O -> Glycerophosphoglycerol + H+ + Tetradecenoate (n-C14:1)  (cytosol)
   Genes: APECO1_RS21770

231. Lysophospholipase L2 (2-acylglycerophosphoglycerol, n-C16:0)
   2-Acyl-sn-glycero-3-phosphoglycerol (n-C16:0) + H2O -> Glycerophosphoglycerol + H+ + Hexadecanoate (n-C16:0)  (cytosol)
   Genes: APECO1_RS21770

232. Lysophospholipase L2 (2-acylglycerophosphoglycerol, n-C18:0)
   2-Acyl-sn-glycero-3-phosphoglycerol (n-C18:0) + H2O -> Glycerophosphoglycerol + H+ + Octadecanoate (n-C18:0)  (cytosol)
   Genes: APECO1_RS21770

233. Lysophospholipase L2 (2-acylglycerophosphoglycerol, n-C18:1)
   2-Acyl-sn-glycero-3-phosphoglycerol (n-C18:1) + H2O -> Glycerophosphoglycerol + H+ + Octadecenoate (n-C18:1)  (cytosol)
   Genes: APECO1_RS21770

234. Phosphatidylglycerol phosphate phosphatase (periplasm, n-C18:0), EC 3.1.3.27
   H2O + Phosphatidylglycerophosphate (dioctadecanoyl, n-C18:0) -> Phosphatidylglycerol (dioctadecanoyl, n-C18:0) + Phosphate  (periplasm)
   Genes: APECO1_RS02125 or APECO1_RS07090

235. Phosphatidylglycerol phosphate phosphatase (periplasm, n-C18:1), EC 3.1.3.27
   H2O + Phosphatidylglycerophosphate (dioctadec-11-enoyl, n-C18:1) -> Phosphatidylglycerol (dioctadec-11-enoyl, n-C18:1) + Phosphate  (periplasm)
   Genes: APECO1_RS02125 or APECO1_RS07090

236. Phospholipase A1 (phosphatidylethanolamine, n-C16:1) (periplasm)
   H2O + Phosphatidylethanolamine (dihexadec-9enoyl, n-C16:1) -> 2-Acyl-sn-glycero-3-phosphoethanolamine (n-C16:1) + H+ + Hexadecenoate (n-C16:1)  (periplasm)
   Genes: APECO1_RS21750

237. Phospholipase A1 (phosphatidylethanolamine, n-C18:0) (periplasm), EC 3.1.1.32
   H2O + Phosphatidylethanolamine (dioctadecanoyl, n-C18:0) -> 2-Acyl-sn-glycero-3-phosphoethanolamine (n-C18:0) + H+ + Octadecanoate (n-C18:0)  (periplasm)
   Genes: APECO1_RS21750

238. Phospholipase A1 (phosphatidylethanolamine, n-C18:1) (periplasm)
   H2O + Phosphatidylethanolamine (dioctadec-11-enoyl, n-C18:1) -> 2-Acyl-sn-glycero-3-phosphoethanolamine (n-C18:1) + H+ + Octadecenoate (n-C18:1)  (periplasm)
   Genes: APECO1_RS21750

239. Phospholipase A2 (phosphatidylethanolamine, n-C16:0) (periplasm)
   H2O + Phosphatidylethanolamine (dihexadecanoyl, n-C16:0) -> 1-Acyl-sn-glycero-3-phosphoethanolamine (n-C16:0) + H+ + Hexadecanoate (n-C16:0)  (periplasm)
   Genes: APECO1_RS21750

240. Lysophospholipase L1 (2-acylglycerophosphoethanolamine, n-C16:0) (periplasm)
   1-Acyl-sn-glycero-3-phosphoethanolamine (n-C16:0) + H2O -> Sn-Glycero-3-phosphoethanolamine + H+ + Hexadecanoate (n-C16:0)  (periplasm)
   Genes: APECO1_RS02545

241. Phospholipase A2 (phosphatidylethanolamine, n-C16:1) (periplasm)
   H2O + Phosphatidylethanolamine (dihexadec-9enoyl, n-C16:1) -> 1-Acyl-sn-glycero-3-phosphoethanolamine (n-C16:1) + H+ + Hexadecenoate (n-C16:1)  (periplasm)
   Genes: APECO1_RS21750

242. Lysophospholipase L1 (2-acylglycerophosphoethanolamine, n-C16:1) (periplasm)
   1-Acyl-sn-glycero-3-phosphoethanolamine (n-C16:1) + H2O -> Sn-Glycero-3-phosphoethanolamine + H+ + Hexadecenoate (n-C16:1)  (periplasm)
   Genes: APECO1_RS02545

243. Phospholipase A2 (phosphatidylethanolamine, n-C18:0) (periplasm)
   H2O + Phosphatidylethanolamine (dioctadecanoyl, n-C18:0) -> 1-Acyl-sn-glycero-3-phosphoethanolamine (n-C18:0) + H+ + Octadecanoate (n-C18:0)  (periplasm)
   Genes: APECO1_RS21750

244. Lysophospholipase L1 (2-acylglycerophosphoethanolamine, n-C18:0) (periplasm)
   1-Acyl-sn-glycero-3-phosphoethanolamine (n-C18:0) + H2O -> Sn-Glycero-3-phosphoethanolamine + H+ + Octadecanoate (n-C18:0)  (periplasm)
   Genes: APECO1_RS02545

245. Phospholipase A2 (phosphatidylethanolamine, n-C18:1) (periplasm)
   H2O + Phosphatidylethanolamine (dioctadec-11-enoyl, n-C18:1) -> 1-Acyl-sn-glycero-3-phosphoethanolamine (n-C18:1) + H+ + Octadecenoate (n-C18:1)  (periplasm)
   Genes: APECO1_RS21750

246. Lysophospholipase L1 (2-acylglycerophosphoethanolamine, n-C18:1) (periplasm)
   1-Acyl-sn-glycero-3-phosphoethanolamine (n-C18:1) + H2O -> Sn-Glycero-3-phosphoethanolamine + H+ + Octadecenoate (n-C18:1)  (periplasm)
   Genes: APECO1_RS02545

Subsystem: Glycerophospholipid Metabolism